One subsystem of OptFlux repository model iRR1083, a genome-scale metabolic model of Salmonella enterica subsp. enterica serovar Typhimurium str. LT2: 154 reactions and 138 genes.

reaction | equation | compartment | EC | gene rule | PMID
acyl carrier protein synthase | apoprotein acyl carrier protein RHO + CoA → acyl carrier protein + H + Adenosine 3 5 bisphosphate | cytosol | 2.7.8.7 | acpS | -
4 amino 4 deoxychorismate synthase | Chorismate + L Glutamine → 4 amino 4 deoxychorismate + L Glutamate | cytosol | 2.6.1.85 | pabA and pabB | -
4 aminobenzoate synthase | 4 amino 4 deoxychorismate → 4 Aminobenzoate + H + Pyruvate | cytosol | 4.1.3.38 | pabC | -
dihydropteroate synthase | 2 Amino 4 hydroxy 6 hydroxymethyl 7 8 dihydropteridine diphosphate + 4 Aminobenzoate → Dihydropteroate + Diphosphate | cytosol | 2.5.1.15 | folP | -
1 deoxy D xylulose 5 phosphate synthase | Glyceraldehyde 3 phosphate + H + Pyruvate → CO2 + 1 deoxy D xylulose 5 phosphate | cytosol | 2.2.1.7 | dxs | -
1 deoxy D xylulose 5 phosphate reductoisomerase | 1 deoxy D xylulose 5 phosphate + H + Nicotinamide adenine dinucleotide phosphate reduced → 2 C methyl D erythritol 4 phosphate + NADP+ | cytosol | 1.1.1.267 | dxr | -
2 C methyl D erythritol 4 phosphate cytidylyltransferase | 2 C methyl D erythritol 4 phosphate + CTP + H → 4 cytidine 5 diphospho 2 C methyl D erythritol + Diphosphate | cytosol | 2.7.7.60 | ispD | -
4 cytidine 5 diphospho 2 C methyl D erythritol kinase | 4 cytidine 5 diphospho 2 C methyl D erythritol + ATP → 2 phospho 4 cytidine 5 diphospho 2 C methyl D erythritol + ADP + H | cytosol | 2.7.1.148 | ipk | -
2 C methyl D erythritol 2 4 cyclodiphosphate synthase | 2 phospho 4 cytidine 5 diphospho 2 C methyl D erythritol → 2 C methyl D erythritol 2 4 cyclodiphosphate + CMP | cytosol | 4.6.1.12 | ispF | -
2C methyl D erythritol 2 4 cyclodiphosphate dehydratase | 2 C methyl D erythritol 2 4 cyclodiphosphate + Nicotinamide adenine dinucleotide reduced → 1 hydroxy 2 methyl 2 E butenyl 4 diphosphate + H2O + NAD+ | cytosol | - | gcpE | -
1 hydroxy 2 methyl 2 E butenyl 4 diphosphate reductase dmpp | H + 1 hydroxy 2 methyl 2 E butenyl 4 diphosphate + Nicotinamide adenine dinucleotide reduced → Dimethylallyl diphosphate + H2O + NAD+ | cytosol | 1.17.1.2 | lytB | -
dimethylallyltranstransferase | Dimethylallyl diphosphate + Isopentenyl diphosphate → Geranyl diphosphate + Diphosphate | cytosol | 2.5.1.1 | ispA | -
geranyltranstransferase | Geranyl diphosphate + Isopentenyl diphosphate → Farnesyl diphosphate + Diphosphate | cytosol | 2.5.1.10 | ispA | -
Heme O synthase | Farnesyl diphosphate + H2O + Protoheme → H + Heme O + Diphosphate | cytosol | 2.5.1.- | cyoE | -
Octaprenyl pyrophosphate synthase | Farnesyl diphosphate + 5 Isopentenyl diphosphate → all trans Octaprenyl diphosphate + 5 Diphosphate | cytosol | 2.5.1.90 | ispB | -
1 4 dihydroxy 2 naphthoate octaprenyltransferase | 1 4 Dihydroxy 2 naphthoate + NAD+ + all trans Octaprenyl diphosphate → 2 Demethylmenaquinone 8 + CO2 + Nicotinamide adenine dinucleotide reduced + Diphosphate | cytosol | - | menA | -
S adenosylmethione2 demethylmenaquinone methyltransferase | 2 Demethylmenaquinone 8 + S Adenosyl L methionine → S Adenosyl L homocysteine + H + Menaquinone 8 | cytosol | - | ubiE | -
L aspartate oxidase | L Aspartate + Menaquinone 8 → H + Iminoaspartate + Menaquinol 8 | cytosol | - | nadB | -
quinolinate synthase | Dihydroxyacetone phosphate + Iminoaspartate → 2 H2O + Phosphate + Quinolinate | cytosol | 2.5.1.72 | nadA | -
nicotinate nucleotide diphosphorylase carboxylating | 2 H + 5 Phospho alpha D ribose 1 diphosphate + Quinolinate → CO2 + Nicotinate D ribonucleotide + Diphosphate | cytosol | 2.4.2.19 | nadC | -
nicotinate nucleotide adenylyltransferase | ATP + H + Nicotinate D ribonucleotide → Deamino NAD + Diphosphate | cytosol | 2.7.7.18 | nadD | -
NAD synthase nh4 | ATP + Deamino NAD + Ammonium → AMP + H + NAD+ + Diphosphate | cytosol | 6.3.1.5 | nadE | -
nicotinate nucleotide dimethylbenzimidazole phosphoribosyltransferase | 5 6 Dimethylbenzimidazole + Nicotinate D ribonucleotide → N1 5 Phospho alpha D ribosyl 5 6 dimethylbenzimidazole + H + Nicotinate | cytosol | 2.4.2.21 | cobT | -
alpha ribazole 5 phosphatase | N1 5 Phospho alpha D ribosyl 5 6 dimethylbenzimidazole + H2O → Phosphate + N1 alpha D ribosyl 5 6 dimethylbenzimidazole | cytosol | - | cobC | -
Adenosine GDP cobinamide alpha Ribazole Cobamide coenzyme | Adenosine GDP cobinamide + 0.5 H + 0.5 NAD+ + N1 alpha D ribosyl 5 6 dimethylbenzimidazole → Cobamide coenzyme + GMP + 0.5 Nicotinamide adenine dinucleotide reduced | cytosol | 2.7.8.26 | cobS | -
cob I alamin adenosyltransferase | ATP + Cob I alamin + H ⇌ Cobamide coenzyme + Inorganic triphosphate | cytosol | 2.5.1.17 | btuR or eutT | -
Cobinamide adenyltransferase | ATP + Cobinamide + H ⇌ Adenosyl cobinamide + Inorganic triphosphate | cytosol | 2.5.1.17 | btuR | -
Adenosyl cobinamide kinase | Adenosyl cobinamide + ATP → Adenosyl cobinamide phosphate + ADP + H | cytosol | - | cobU | -
Adenosyl cobainamide GTP transferase | Adenosyl cobinamide phosphate + GTP + H → Adenosine GDP cobinamide + Diphosphate | cytosol | 2.7.7.62 | cobU | -
nicotinic acid mononucleotide pyrophosphorylase | ATP + H2O + Nicotinate + 5 Phospho alpha D ribose 1 diphosphate → ADP + Nicotinate D ribonucleotide + Phosphate + Diphosphate | cytosol | 6.3.4.21 | pncB | -
4 hydroxybenzoate octaprenyltransferase | 4 Hydroxybenzoate + all trans Octaprenyl diphosphate → 3 Octaprenyl 4 hydroxybenzoate + Diphosphate | cytosol | 2.5.1.39 | ubiA | -
3 octaprenyl 4 hydroxybenzoate carboxy lyase | 3 Octaprenyl 4 hydroxybenzoate + H → 2 Octaprenylphenol + CO2 | cytosol | 4.1.1.98 | yigC or ubiX | -
2 Octaprenylphenol hydroxylase | 2 Octaprenylphenol + 0.5 O2 → 2 Octaprenyl 6 hydroxyphenol | cytosol | - | aarF | -
R04988 | 2 Octaprenyl 6 hydroxyphenol + S Adenosyl L methionine → 2 Octaprenyl 6 methoxyphenol + S Adenosyl L homocysteine + H | cytosol | 2.1.1.222 | ubiG | -
2 octaprenyl 6 methoxyphenol hydroxylase | 2 Octaprenyl 6 methoxyphenol + 0.5 O2 → 2 Octaprenyl 6 methoxy 1 4 benzoquinol | cytosol | - | ubiH | -
2 Octaprenyl 6 methoxy benzoquinol methylase | 2 Octaprenyl 6 methoxy 1 4 benzoquinol + S Adenosyl L methionine → 2 Octaprenyl 3 methyl 6 methoxy 1 4 benzoquinol + S Adenosyl L homocysteine + H | cytosol | 2.1.1.201 | ubiE | -
2 Octaprenyl 3 methyl 6 methoxy 1 4 benzoquinol hydroxylase | 2 Octaprenyl 3 methyl 6 methoxy 1 4 benzoquinol + 0.5 O2 → 2 Octaprenyl 3 methyl 5 hydroxy 6 methoxy 1 4 benzoquinol | cytosol | - | ubiF | -
3 Dimethylubiquinonol 3 methyltransferase | 2 Octaprenyl 3 methyl 5 hydroxy 6 methoxy 1 4 benzoquinol + S Adenosyl L methionine → S Adenosyl L homocysteine + H + Ubiquinol 8 | cytosol | 2.1.1.64 | ubiG | -
Undecaprenyl diphosphate synthase | Farnesyl diphosphate + 8 Isopentenyl diphosphate → 8 Diphosphate + Undecaprenyl diphosphate | cytosol | 2.5.1, 2.5.1.31, 2.5.1. | uppS | -
1 hydroxy 2 methyl 2 E butenyl 4 diphosphate reductase ipdp | H + 1 hydroxy 2 methyl 2 E butenyl 4 diphosphate + Nicotinamide adenine dinucleotide reduced → H2O + Isopentenyl diphosphate + NAD+ | cytosol | 1.17.1.2 | lytB | -
isopentenyl diphosphate D isomerase | Isopentenyl diphosphate → Dimethylallyl diphosphate | cytosol | 5.3.3.2 | idi | -
pyridoxine 5 phosphate synthase | 3 Amino 2 oxopropyl phosphate + 1 deoxy D xylulose 5 phosphate → H + 2 H2O + Pyridoxine 5 phosphate + Phosphate | cytosol | - | pdxJ | -
pyridoxine 5 phosphate oxidase | O2 + Pyridoxine 5 phosphate ⇌ H + Hydrogen peroxide + Pyridoxal 5 phosphate | cytosol | 1.4.3.5 | pdxH | -
D alanine transaminase | D Alanine + Pyridoxal 5 phosphate → Pyridoxamine 5 phosphate + Pyruvate | cytosol | - | glyA | -
pyridoxamine phosphate oxidase | H2O + O2 + Pyridoxamine 5 phosphate → Hydrogen peroxide + Ammonium + Pyridoxal 5 phosphate | cytosol | 1.4.3.5 | pdxH | -
alanine transaminase | L Alanine + Pyridoxal 5 phosphate → Pyridoxamine 5 phosphate + Pyruvate | cytosol | 2.6.1.30 | glyA | -
pyridoxamine phosphate phosphatase | H2O + Pyridoxamine 5 phosphate → Phosphate + Pyridoxamine | cytosol | - | - | -
pyridoxal kinase Pyridoxamine | ATP + Pyridoxamine → ADP + H + Pyridoxamine 5 phosphate | cytosol | 2.7.1.35 | pdxK | -
Pyridoxal 5 phosphate phosphatase | H + H2O + Pyridoxal 5 phosphate → Phosphate + Pyridoxal | cytosol | 3.1.3.74 | - | -
pyridoxal kinase Pyridoxal | ATP + Pyridoxal → ADP + 2 H + Pyridoxal 5 phosphate | cytosol | 2.7.1.35 | pdxK or pdxY | -
Pyridoxine 5 phosphate phosphatase | H2O + Pyridoxine 5 phosphate → Phosphate + Pyridoxine | cytosol | 3.1.3.74 | - | -
pyridoxal kinase Pyridoxine | ATP + Pyridoxine → ADP + H + Pyridoxine 5 phosphate | cytosol | 2.7.1.35 | pdxK | -
thiazole phosphate synthesis | ATP + L Cysteine + 1 deoxy D xylulose 5 phosphate + L Tyrosine → 4 Hydroxy benzyl alcohol + 4 Methyl 5 2 phosphoethyl thiazole + L Alanine + AMP + CO2 + H + H2O + Diphosphate | cytosol | - | nifS and thiF and (thiH and thiG) and thiI and STM4161 | -
thiamine phosphate diphosphorylase | 2 Methyl 4 amino 5 hydroxymethylpyrimidine diphosphate + 4 Methyl 5 2 phosphoethyl thiazole + H → Diphosphate + Thiamin monophosphate | cytosol | 2.5.1.3 | thiE | -
thiamine kinase | ATP + Thiamin ⇌ ADP + H + Thiamin monophosphate | cytosol | 2.7.1.89 | ycfN | -
thiamine phosphate kinase | ATP + Thiamin monophosphate ⇌ ADP + Thiamine diphosphate | cytosol | 2.7.4.16 | thiL | -
2 oxoglutarate decarboxylase | 2 Oxoglutarate + 2 H + Thiamine diphosphate → CO2 + Succinate semialdehyde thiamin diphosphate anion | cytosol | 4.1.1.71 | menD | -
2 succinyl 6 hydroxy 2 4 cyclohexadiene 1 carboxylate synthase | Isochorismate + Succinate semialdehyde thiamin diphosphate anion → 2 Succinyl 6 hydroxy 2 4 cyclohexadiene 1 carboxylate + H + Pyruvate + Thiamine diphosphate | cytosol | - | menD | -
O succinylbenzoate CoA synthase | 2 Succinyl 6 hydroxy 2 4 cyclohexadiene 1 carboxylate → H2O + o Succinylbenzoate | cytosol | 4.2.1.113 | menC | -
o succinylbenzoate CoA ligase | ATP + CoA + o Succinylbenzoate → AMP + Diphosphate + O Succinylbenzoyl CoA | cytosol | 6.2.1.26 | menE | -
naphthoate synthase | O Succinylbenzoyl CoA → CoA + 1 4 Dihydroxy 2 naphthoate | cytosol | 4.1.3.36 | menB | -
8 amino 7 oxononanoate synthase | L Alanine + H + Pimeloyl CoA ⇌ 8 Amino 7 oxononanoate + CO2 + CoA | cytosol | 2.3.1.47 | bioF | -
adenosylmethionine 8 amino 7 oxononanoate transaminase | 8 Amino 7 oxononanoate + S Adenosyl L methionine ⇌ S Adenosyl 4 methylthio 2 oxobutanoate + 7 8 Diaminononanoate | cytosol | 2.6.1.62 | bioA | -
dethiobiotin synthase | ATP + CO2 + 7 8 Diaminononanoate → ADP + Dethiobiotin + 3 H + Phosphate | cytosol | 6.3.3.3 | ynfK or bioD | -
biotin synthase ala L producing | L Cysteine + Dethiobiotin ⇌ L Alanine + Biotin + 2 H | cytosol | - | bioB | -
glutamate cysteine ligase | ATP + L Cysteine + L Glutamate → ADP + gamma L Glutamyl L cysteine + H + Phosphate | cytosol | 6.3.2.2 | gshA | -
glutathione synthase | ATP + gamma L Glutamyl L cysteine + Glycine → ADP + Reduced glutathione + H + Phosphate | cytosol | 6.3.2.3 | gshB | -
glutathione peroxidase | 2 Reduced glutathione + Hydrogen peroxide → Oxidized glutathione + 2 H2O | cytosol | 1.11.1.9 | btuE | -
glutathione oxidoreductase | Oxidized glutathione + H + Nicotinamide adenine dinucleotide phosphate reduced → 2 Reduced glutathione + NADP+ | cytosol | 1.8.1.7 | gor | -
O Phospho 4 hydroxy L threonine2 oxoglutarate aminotransferase | L Glutamate + 2 Oxo 3 hydroxy 4 phosphobutanoate ⇌ 2 Oxoglutarate + O Phospho 4 hydroxy L threonine | cytosol | 2.6.1.52 | serC | -
4 Hydroxy L threonine synthase | H2O + O Phospho 4 hydroxy L threonine → 4 Hydroxy L threonine + Phosphate | cytosol | 4.2.3.1 | thrC | -
phosphoserine transaminase | 3 Phosphohydroxypyruvate + L Glutamate → 2 Oxoglutarate + O Phospho L serine | cytosol | 2.6.1.52 | serC | -
4 amino 2 methyl 5 phosphomethylpyrimidine synthetase | 5 amino 1 5 phospho D ribosyl imidazole + H2O → 4 Amino 2 methyl 5 phosphomethylpyrimidine + 2 Formate + 4 H | cytosol | - | thiC | -
phosphomethylpyrimidine kinase | 4 Amino 2 methyl 5 phosphomethylpyrimidine + ATP → 2 Methyl 4 amino 5 hydroxymethylpyrimidine diphosphate + ADP | cytosol | 2.7.4.7 | thiD | -
aspartate 1 decarboxylase | L Aspartate + H → beta Alanine + CO2 | cytosol | 4.1.1.11 | panD | -
pantothenate synthase | beta Alanine + ATP + R Pantoate → AMP + H + R Pantothenate + Diphosphate | cytosol | 6.3.2.1 | panC | -
pantothenate kinase | ATP + R Pantothenate → D 4 Phosphopantothenate + ADP + H | cytosol | 2.7.1.33 | coaA | -
phosphopantothenate cysteine ligase | D 4 Phosphopantothenate + CTP + L Cysteine → N R 4 Phosphopantothenoyl L cysteine + CMP + H + Diphosphate | cytosol | 6.3.2.5 | dfp | -
phosphopantothenoylcysteine decarboxylase | N R 4 Phosphopantothenoyl L cysteine + H → CO2 + Pantetheine 4 phosphate | cytosol | 4.1.1.36 | dfp | -
pantetheine phosphate adenylyltransferase | ATP + H + Pantetheine 4 phosphate → Dephospho CoA + Diphosphate | cytosol | 2.7.7.3 | kdtB | -
dephospho CoA kinase | ATP + Dephospho CoA → ADP + CoA + H | cytosol | 2.7.1.24 | yacE | -
L aspartate oxidase | L Aspartate + Ubiquinone 8 → H + Iminoaspartate + Ubiquinol 8 | cytosol | - | nadB | -
L aspartate oxidase | L Aspartate + Fumarate → H + Iminoaspartate + Succinate | cytosol | 1.5.99 | nadB | -
L aspartate oxidase | L Aspartate + O2 → H + Hydrogen peroxide + Iminoaspartate | cytosol | 1.4.3.16 | nadB | -
Cob 1 alamin transport via ABC system | ATP [cytosol] + H2O [cytosol] + Cob I alamin [extra_organism] → ADP [cytosol] + Cob I alamin [cytosol] + H [cytosol] + Phosphate [cytosol] | several | 3.6.3.33 | btuB and btuC and btuD and btuF | -
6 carboxyhexanoate CoA ligase | ATP + CoA + Pimelate → AMP + Pimeloyl CoA + Diphosphate | cytosol | 6.2.1.14 | bioH | -
chorismate pyruvate lyase | Chorismate → 4 Hydroxybenzoate + Pyruvate | cytosol | 4.1.3.40 | ubiC | -
3 4 Dihydroxy 2 butanone 4 phosphate | D Ribulose 5 phosphate → 3 4 dihydroxy 2 butanone 4 phosphate + Formate + H | cytosol | 4.1.99.12 | ribB | -
riboflavin synthase | 4 1 D Ribitylamino 5 aminouracil + 3 4 dihydroxy 2 butanone 4 phosphate → 6 7 Dimethyl 8 1 D ribityl lumazine + 2 H2O + Phosphate | cytosol | 2.5.1.9 | ribE | -
riboflavin synthase | 2 6 7 Dimethyl 8 1 D ribityl lumazine → 4 1 D Ribitylamino 5 aminouracil + Riboflavin | cytosol | 2.5.1.9 | ribH | -
riboflavin kinase | ATP + Riboflavin → ADP + flavin mononucleotide + H | cytosol | 2.7.1.26 | ribF | -
FMN adenylyltransferase | ATP + flavin mononucleotide + H → FAD + Diphosphate | cytosol | 2.7.7.2 | ribF | -
1 Deoxy D xylulose kinase | ATP + 1 deoxy D xylulose → ADP + 1 deoxy D xylulose 5 phosphate + H | cytosol | 2.7.1 | xylB | -
Erythrose 4 phosphate dehydrogenase | D Erythrose 4 phosphate + H2O + NAD+ ⇌ 4 Phospho D erythronate + 2 H + Nicotinamide adenine dinucleotide reduced | cytosol | 1.2.1.72 | epd | -
Erythronate 4 phosphate 4per dehydrogenase | 4 Phospho D erythronate + NAD+ ⇌ H + Nicotinamide adenine dinucleotide reduced + 2 Oxo 3 hydroxy 4 phosphobutanoate | cytosol | 1.1.1.290 | pdxB | -
glutamyl tRNA reductase | L Glutamyl tRNA Glu + H + Nicotinamide adenine dinucleotide phosphate reduced → L Glutamate 1 semialdehyde + NADP+ + tRNA Glu HOX | cytosol | 1.2.1.70 | hemA | -
glutamate 1 semialdehyde aminotransferase | L Glutamate 1 semialdehyde → 5 Amino 4 oxopentanoate | cytosol | 5.4.3.8 | hemL | -
porphobilinogen synthase | 2 5 Amino 4 oxopentanoate → H + 2 H2O + Porphobilinogen | cytosol | 4.2.1.24 | hemB | -
hydroxymethylbilane synthase | H2O + 4 Porphobilinogen → Hydroxymethylbilane + 4 Ammonium | cytosol | 4.3.1.8 | hemC | -
uroporphyrinogen III synthase | Hydroxymethylbilane → H2O + Uroporphyrinogen III | cytosol | 4.2.1.75 | hemD | -
uroporphyrinogen methyltransferase | 2 S Adenosyl L methionine + Uroporphyrinogen III → 2 S Adenosyl L homocysteine + H + dihydrosirohydrochlorin | cytosol | 2.1.1.107 | hemX or cysG | -
sirohydrochlorin dehydrogenase NAD | NAD+ + dihydrosirohydrochlorin → 2 H + Nicotinamide adenine dinucleotide reduced + sirohydrochlorin | cytosol | 1.3.1.76 | cysG | -
sirohydrochlorin ferrochetalase | Fe2 + sirohydrochlorin → 2 H + Siroheme | cytosol | 4.99.1.4 | cysG | -
dihydrosirohydrochlorin cobaltochelatase | Co2 + dihydrosirohydrochlorin ⇌ cobalt precorrin 2 + 3 H | cytosol | - | cbiK or cysG | -
precorrin 2 C1 methyltransferase | S Adenosyl L methionine + cobalt precorrin 2 → S Adenosyl L homocysteine + cobalt precorrin 3 + H | cytosol | 2.1.1.151 | cbiL | -
precorrin 3B C17 methyltransferase | S Adenosyl L methionine + cobalt precorrin 3 → S Adenosyl L homocysteine + cobalt precorrin 4 | cytosol | 2.1.1.131 | cbiH | -
precorrin 4 C1 methyltransferase | S Adenosyl L methionine + cobalt precorrin 4 → S Adenosyl L homocysteine + cobalt precorrin 5 + H | cytosol | 2.1.1.133 | cbiF | -
precorrin 5 C1 methyltransferase | S Adenosyl L methionine + cobalt precorrin 5 + H2O → Acetaldehyde + S Adenosyl L homocysteine + Cobalt precorrin 6 + H | cytosol | 2.1.1.- | cbiD | -
precorrin 6A reductase | Cobalt precorrin 6 + H + Nicotinamide adenine dinucleotide phosphate reduced → Cobalt dihydro precorrin 6 + NADP+ | cytosol | 1.3.1.54 | cbiJ | -
precorrin 6Y C5 15 methyltransferase decarboxylating | 2 S Adenosyl L methionine + Cobalt dihydro precorrin 6 → 2 S Adenosyl L homocysteine + CO2 + Cobalt precorrin 8 + H | cytosol | 2.1.1.132 | cbiE and cbiT | -
precorrin 8X methylmutase | Cobalt precorrin 8 ⇌ Cobyrinate | cytosol | 5.4.99.60 | cbiC | -
Cob II yrinate a c diamide synthase glutamine hydrolysing | 2 ATP + Cobyrinate + 2 L Glutamine + H2O → 2 ADP + Cob II yrinate a c diamide + 2 L Glutamate + H + Diphosphate | cytosol | - | cbiA | -
cob II yrinic acid a c diamide reductase | 2 Cob II yrinate a c diamide + Nicotinamide adenine dinucleotide reduced → 2 Cob I yrinate a c diamide + H + NAD+ | cytosol | - | - | -
cob I yrinic acid a c diamide adenosyltransferase | ATP + Cob I yrinate a c diamide + H2O + 0.5 Nicotinamide adenine dinucleotide reduced → Adenosyl cobyrinate diamide + 0.5 H + 0.5 NAD+ + Phosphate + Diphosphate | cytosol | - | - | -
adenosylcobyric acid synthase | Adenosyl cobyrinate diamide + 4 ATP + 4 L Glutamine + 4 H2O → adenosyl cobyric acid + 4 ADP + 4 L Glutamate + 4 H + 4 Phosphate | cytosol | - | cbiP | -
adenosylcobinamide phosphate synthase | adenosyl cobyric acid + D 1 Aminopropan 2 ol O phosphate + ATP → Adenosyl cobinamide phosphate + ADP + H + Phosphate | cytosol | 6.3.1.10 | cibB | -
uroporphyrinogen decarboxylase uroporphyrinogen III | 4 H + Uroporphyrinogen III → 4 CO2 + Coproporphyrinogen III | cytosol | 4.1.1.37 | hemE | -
coproporphyrinogen oxidase | Coproporphyrinogen III + 2 H + O2 → 2 CO2 + 2 H2O + Protoporphyrinogen IX | cytosol | 1.3.3.3 | hemF | -
protoporphyrinogen oxidase | 1.5 O2 + Protoporphyrinogen IX → 3 H2O + Protoporphyrin | cytosol | 1.3.3.4 | hemG | -
Heme B synthesis reaction | Fe2 + Protoporphyrin → H + Protoheme | cytosol | 4.99.1.1 | hemH | -
GTP cyclohydrolase I | GTP + H2O → 2 Amino 4 hydroxy 6 erythro 1 2 3 trihydroxypropyl dihydropteridine triphosphate + Formate + H | cytosol | 3.5.4.16 | folE | -
Dihydroneopterin triphosphate pyrophosphatase | 2 Amino 4 hydroxy 6 erythro 1 2 3 trihydroxypropyl dihydropteridine triphosphate + H2O → Dihydroneopterin monophosphate + H + Diphosphate | cytosol | 3.6.1.67 | ntpA or mutT | -
Dihydroneopterin monophosphate dephosphorylase | Dihydroneopterin monophosphate + H2O → 2 Amino 4 hydroxy 6 D erythro 1 2 3 trihydroxypropyl 7 8 dihydropteridine + Phosphate | cytosol | 3.6.1, 3.6.1.- | - | -
dihydroneopterin aldolase | 2 Amino 4 hydroxy 6 D erythro 1 2 3 trihydroxypropyl 7 8 dihydropteridine → 2 Amino 4 hydroxy 6 hydroxymethyl 7 8 dihydropteridine + Glycolaldehyde | cytosol | 4.1.2.25 | folB | -
2 amino 4 hydroxy 6 hydroxymethyldihydropteridine diphosphokinase | 2 Amino 4 hydroxy 6 hydroxymethyl 7 8 dihydropteridine + ATP → 2 Amino 4 hydroxy 6 hydroxymethyl 7 8 dihydropteridine diphosphate + AMP + H | cytosol | 2.7.6.3 | folK | -
Glycolaldehyde dehydrogenase | Glycolaldehyde + H2O + NAD+ → Glycolate + 2 H + Nicotinamide adenine dinucleotide reduced | cytosol | 1.2.1.21 | - | -
GTP cyclohydrolase II | GTP + 3 H2O → 2 5 Diamino 6 hydroxy 4 5 phosphoribosylamino pyrimidine + Formate + 2 H + Diphosphate | cytosol | 3.5.4.25 | ribA | -
diaminohydroxyphosphoribosylaminopyrimidine deaminase | 2 5 Diamino 6 hydroxy 4 5 phosphoribosylamino pyrimidine + H + H2O → 5 Amino 6 5 phosphoribosylamino uracil + Ammonium | cytosol | 3.5.4.26 | ribD | -
5 amino 6 5 phosphoribosylamino uracil reductase | 5 Amino 6 5 phosphoribosylamino uracil + H + Nicotinamide adenine dinucleotide phosphate reduced → 5 Amino 6 5 phosphoribitylamino uracil + NADP+ | cytosol | 1.1.1.193 | ribD | -
pyrimidine phosphatase | 5 Amino 6 5 phosphoribitylamino uracil + H2O → 4 1 D Ribitylamino 5 aminouracil + Phosphate | cytosol | 3.1.3.-, 3.1.3.104 | - | -
hydroxyethylthiazole kinase | 4 Methyl 5 2 hydroxyethyl thiazole + ATP → 4 Methyl 5 2 phosphoethyl thiazole + ADP + H | cytosol | 2.7.1.50 | thiM | -
hydroxymethylpyrimidine kinase ATP | 4 Amino 5 hydroxymethyl 2 methylpyrimidine + ATP → 4 Amino 2 methyl 5 phosphomethylpyrimidine + ADP + H | cytosol | 2.7.1.49 | thiD or pdxK | -
Isochorismate Synthase | Chorismate → Isochorismate | cytosol | - | menF or entC | -
isochorismatase | H2O + Isochorismate → 2 3 Dihydro 2 3 dihydroxybenzoate + Pyruvate | cytosol | 3.3.2.1 | entB | -
2 3 dihydro 2 3 dihydroxybenzoate dehydrogenase | 2 3 Dihydro 2 3 dihydroxybenzoate + NAD+ ⇌ 2 3 Dihydroxybenzoate + H + Nicotinamide adenine dinucleotide reduced | cytosol | 1.3.1.28 | entA | -
2 3 dihydroxybenzoate adenylate synthase | 2 3 Dihydroxybenzoate + ATP + H ⇌ 2 3 Dihydroxybenzoyl adenylate + Diphosphate | cytosol | 2.7.7.58 | entE | -
enterochelin synthase | 3 2 3 Dihydroxybenzoyl adenylate + 3 L seryl AMP → 6 AMP + Enterochelin + 9 H | cytosol | - | entD | -
3 methyl 2 oxobutanoate hydroxymethyltransferase | 3 Methyl 2 oxobutanoate + H2O + 5 10 Methylenetetrahydrofolate → 2 Dehydropantoate + 5 6 7 8 Tetrahydrofolate | cytosol | 2.1.2.11 | panB | -
2 dehydropantoate 2 reductase | 2 Dehydropantoate + H + Nicotinamide adenine dinucleotide phosphate reduced → NADP+ + R Pantoate | cytosol | 1.1.1.169 | STM2573 or ilvC or apbA | -
NAD diphosphatase | H2O + NAD+ → AMP + 2 H + NMN | cytosol | 3.6.1.22 | lig or yjaD | -
nicotinamide nucleotide adenylyltransferase | ATP + H + NMN → NAD+ + Diphosphate | cytosol | 2.7.7.1 | nadD or nadR | -
nicotinamide nucleotide amidase | H2O + NMN → Ammonium + Nicotinate D ribonucleotide | cytosol | 3.5.1.42 | - | -
NMN nucleosidase | H2O + NMN → H + Nicotinamide + alpha D Ribose 5 phosphate | cytosol | 3.2.2.14 | - | -
nicotinamidase | H2O + Nicotinamide → Nicotinate + Ammonium | cytosol | 3.5.1.19 | pncA | -
NAD kinase | ATP + NAD+ → ADP + H + NADP+ | cytosol | 2.7.1.23 | yfjB | -
NADP phosphatase | H2O + NADP+ → NAD+ + Phosphate | cytosol | 3.1.3.-, 3.1.3.1, 3.1.3.2 | - | -
nmn hydrolysis | H2O + NMN → Phosphate + N Ribosylnicotinamide | extra_organism | 3.1.3.-, 3.1.3.5 | aphA | -
phosphoribosylglycinamide synthase | ATP + Glycine + 5 Phospho beta D ribosylamine ⇌ ADP + N1 5 Phospho D ribosyl glycinamide + H + Phosphate | cytosol | 6.3.4.13 | purD | -
ribosylnicotinamide kinase | ATP + N Ribosylnicotinamide → ADP + H + NMN | cytosol | 2.7.1.22 | nadR | -
L seryl adenylate synthase | ATP + H + L Serine ⇌ Diphosphate + L seryl AMP | cytosol | - | entF | -
3 amino 2 oxopropyl phophate synthatse Spontaneous Reaction | 2 Amino 3 oxo 4 phosphonooxybutyrate + H → 3 Amino 2 oxopropyl phosphate + CO2 | cytosol | - | - | -
threonine synthase | H2O + O Phospho L homoserine → Phosphate + L Threonine | cytosol | 4.2.3.1 | thrC | -
threonine phosphate synthase | ATP + L Threonine → ADP + H + L Threonine O 3 phosphate | cytosol | - | - | -
threonine phosphate decarboxylase | H + L Threonine O 3 phosphate → D 1 Aminopropan 2 ol O phosphate + CO2 | cytosol | - | cobD | -

Genes: thrC, cobU, acpS, pabC, cbiP, cibB, pabA, pabB, cobS, glyA, bioA, ubiE, thiC, bioF, ribD, panD, nadB, bioB, btuR, btuB, btuC, btuD, btuF, eutT, ipk, bioH, ubiC, cbiL, cbiH, cbiF, cbiD, cbiJ, cbiC, hemF, cbiA, ribB, ynfK, bioD, entA, entE, menA, folB, folP, ispA, lytB, ubiG, ntpA, mutT, yacE, STM2573, ilvC, apbA, dxr, dxs, xylB, epd, entD, hemH, ribF, hemL, gshA, hemA, btuE, gor, gshB, folE, ribA, ubiA, cyoE, thiM, hemC, thiD, pdxK, folK, menF, entC, entB, idi, gcpE, ispF, ispD, panB, lig, yjaD, yfjB, nadE, pncB, nadD, nadR, aphA, pncA, cobT, nadC, menB, ispB, serC, ubiF, ubiH, yigC, ubiX, aarF, menD, panC, cbiE, cbiT, pdxH, pdxJ, pdxB, coaA, hemB, dfp, hemG, purD, kdtB, pdxY, nadA, ribE, ribH, cobC, entF, cysG, cbiK, menE, menC, cobD, nifS, thiF, thiH, thiG, thiI, STM4161, ycfN, thiL, thiE, uppS, hemX, hemD, hemE

Subsystem: Cofactor and Prosthetic Group Biosynthesis